Relations of Homo sapiens VSIG10 in Comparative Toxicogenomics Database, through Pathway Commons
Gene-to-gene relations here were derived automatically, often by joining two papers through a shared chemical. They need not mean that one gene acts on the other.

VSIG10 has its expression controlled by NOG [PMID 27188386].
VSIG10 is affected by N(alpha)-methyl-L-tryptophan [PMID 31054353]; atrazine [PMID 22378314]; bisphenol A [PMID 31601247]; butanal [PMID 26079696]; copper(II) sulfate [PMID 19549813]; cyclosporin A [PMID 25562108]; dorsomorphin [PMID 27188386]; entinostat [PMID 26272509, 27188386]; fulvestrant [PMID 31601247]; leflunomide [PMID 28988120]; methylparaben [PMID 31745603]; nickel atom [PMID 25583101]; paracetamol [PMID 21420995, 33387578]; triclosan [PMID 30510588]; tris(2-butoxyethyl) phosphate [PMID 29024780]; valproic acid [PMID 25979313, 28001369, 29154799].